BglR regulon
Thermotoga neapolitana DSM 4359, RegPrecise 3

Biological process: Beta-glucosides utilization
Effector: Cellobiose
Regulator family: ROK
Regulator locus tag: CTN_0581
Regulog: BglR - Thermotogales
Regulator type: Transcription factor
Regulation mode: repressor
Size: 12 genes in 1 operons
Method: comparative genomics reconstruction; positions are relative to the first gene's start codon

Regulated operons:
Operon bglX-bglY-bglZ-bglR-bglE-bglF-bglG-bglK-bglL-TM0026-bglB-lamA
  Site: AATTCCTTTCTGAGGAAGATAAT at -49 (score 6.5)
  bglX (CTN_0660): Predicted beta-glucoside-regulated ABC transport system, sugar binding component, COG1653
  bglY (CTN_0661): Predicted beta-glucoside-regulated ABC transport system, permease component 1, COG1175
  bglZ (CTN_0662): Predicted beta-glucoside-regulated ABC transport system, permease component 2, COG0395
  bglR (CTN_0663): Cellobiose-responsive regulator of beta-glucosides utilization, ROK family
  bglE (CTN_0664): Beta-glucoside ABC transport system, sugar-binding protein
  bglF (CTN_0665): Beta-glucoside ABC transport system, permease protein 1
  bglG (CTN_0666): Beta-glucoside ABC transport system, permease protein 2
  bglK (CTN_0667): Beta-glucoside ABC transport system, ATP-binding protein 1
  bglL (CTN_0668): Beta-glucoside ABC transport system, ATP-binding protein 2
  TM0026 (CTN_0669): Hypothetical protein TM0026, BglR regulon
  bglB (CTN_0670): Beta-glucosidase (EC 3.2.1.21)
  lamA (CTN_0671): Laminarinase (EC 3.2.1.39)
